Organism: Enterobacteriales
Source: RegPrecise 3
Regulator type: Transcription factor
Regulation mode: activator
Genomes: Citrobacter koseri ATCC BAA-895 (3 genes); Enterobacter sp. 638 (3 genes); Edwardsiella tarda EIB202 (3 genes); Escherichia coli str. K-12 substr. MG1655 (2 genes)
Most common sites: TCAATATACATTTTATATCGA, TTGATACTGAAAGAGTATTGA, TCCCTAGCAAATCAATACTGA, TTAATAGAGAAAAGATATAAA, TCGATATCGAATCGCTATTGA

Regulated gene orthologs, most conserved first:
- xapA (Xanthosine phosphorylase (EC 2.4.2.1)): 4 of 4 genomes (CKO_00389, Ent638_2934, ETAE_2779, b2407)
- xapB (Xanthosine permease): 3 of 4 genomes (CKO_00390, Ent638_2933, b2406)
- xapR (Xanthosine operon regulatory protein XapR, LysR family): 3 of 4 genomes (CKO_00391, Ent638_2932, ETAE_2781)
- xapX (Predicted xanthosine transporter): 1 of 4 genomes (ETAE_2780)

Regulog: XapR - Enterobacteriales
Biological process: Xanthosine utilization
Effector: Deoxyinosine; Xanthosine
Regulator family: LysR
